trans-delta2-octaenoyl-CoA (cpd16852) in ModelSEED biochemistry

Formed in:
- O2 + 2 H+ + Octanoyl-CoA <=> H2O2 + trans-delta2-octaenoyl-CoA (rxn13067)
Consumed in:
- H2O + trans-delta2-octaenoyl-CoA <=> 2 H+ + 3-hydroxyoctanoyl-CoA (rxn12962)